MNXR117279: RXN-12000.c

Reaction: apo-4'-lycopenal (MNXM10724) + NAD(P) (MNXM137) + H2O (WATER) = apo-4'-lycopenoate (MNXM10725) + NADPH (MNXM738702)
Not balanced or not checked.
EC numbers: 1.2.1; 1.2.1.-

The same reaction in each source database:
- MetaCyc RXN-12000: apo-4'-lycopenal + NAD(P)+ + H2O => apo-4'-lycopenoate + H+ + NADPH
- ModelSEED rxn22302 (RXN-12000.c): H2O + apo-4'-lycopenal + NAD-P-OR-NOP = NADPH + H+ + apo-4'-lycopenoate
